# USP45
Organism: Homo sapiens
Identifier: Q70EL2
Protein name: Ubiquitin carboxyl-terminal hydrolase 45

Regulation collected from pathway and interaction resources:
- BMPR1B (Bone morphogenetic protein receptor type-1B) acts on USP45 [HPRD, PhosphoPoint; PMID 15761153]
- TGFBR1 (TGF-beta receptor type-1) acts on USP45 [HPRD, PhosphoPoint; PMID 15761153]
- AR (Androgen receptor) regulates transcription of USP45 [HTRIdb; PMID 20610535]
- FOXP3 (Forkhead box protein P3) regulates transcription of USP45 [HTRIdb; PMID 20554955]
- Binding partners, no direction known: ERCC1 [HINT, Lit-BM-17; PMID 25538220, 30258100]

Intercellular roles and location: intracellular